Pathway: tricarboxylic acid cycle
Organism: Bordetella pertussis (strain Tohama I / ATCC BAA-589 / NCTC 13251)

Class: Carbohydrate metabolism

Sub-pathway: (S)-malate from fumarate
Step 1 of 1: Fumarate hydratase class II, gene fumC (BP0248), UniProt Q7W0A2, EC 4.2.1.2
  (S)-malate = fumarate + H2O [RHEA:12460]
  Location: Cytoplasm
  Function: Involved in the TCA cycle. Catalyzes the stereospecific interconversion of fumarate to L-malate.
  Evidence for the pathway: by sequence model

Sub-pathway: succinate from succinyl-CoA (ligase route)
Step 1 of 1: Succinate--CoA ligase [ADP-forming] subunit beta, gene sucC (BP2541), UniProt Q7VVU5, EC 6.2.1.5
  succinyl-CoA + ADP + phosphate => succinate + ATP + CoA [RHEA:17661]
  succinyl-CoA + GDP + phosphate => GTP + succinate + CoA [RHEA:22120]
  Cofactors: Mg(2+)
  Evidence for the pathway: by sequence model
